MNXR178607: RXNQT-4239.c

Reaction: H(+) + tetracosanal = tricosane + carbon monoxide(1+)
Mass and charge balanced.
Compounds:
- H(+) (MNXM1; mnx:PROTON), H, charge 1, SMILES [H+]
- tetracosanal (MNXM83810; chebi:169310), C24H48O, charge 0, SMILES CCCCCCCCCCCCCCCCCCCCCCCC=O
- tricosane (MNXM725807; chebi:32934), C23H48, charge 0, SMILES CCCCCCCCCCCCCCCCCCCCCCC
- carbon monoxide(1+) (MNXM726638; chebi:58072), CHO, charge 1, SMILES [H]C#[O+]

The same reaction in each source database:
- ModelSEED rxn28934 (RXNQT-4239.c): H+ + tetracosanal = CO + Tricosane
